CREB1 (cAMP responsive element binding protein 1)
Signalling relations curated in SPIKE. Organism: Homo sapiens.

Member of: CREB-CBP (complex)
Upstream: CK1 activates (+) CREB1 by phosphorylation [Shanware 2007, PMID 17209043] [Shanware 2010, PMID 20730097]
Upstream: ATM regulates (effect not stated) CREB1 by phosphorylation [Matsuoka 2007, PMID 17525332]
Upstream: CSNK1A1 regulates (effect not stated) CREB1 by phosphorylation [Shanware 2007, PMID 17209043]
Upstream: CK2 activates (+) CREB1 by phosphorylation [Shanware 2007, PMID 17209043]
Upstream: PP2A activates (+) CREB1 by dephosphorylation [Shanware 2010, PMID 20730097]
Upstream: CK2 inhibits (-) CREB1 by phosphorylation [Shanware 2010, PMID 20730097]
Upstream: CK1 inhibits (-) CREB1 by phosphorylation [Shanware 2010, PMID 20730097]
Upstream: CRTC2 activates (+) CREB1 by physical interaction [Shanware 2010, PMID 20730097]
Upstream: RPS6KA4 activates (+) CREB1 by phosphorylation [Pierrat 1998, PMID 9792677]
Upstream: MAPKAPK2 activates (+) CREB1 by phosphorylation [Tan 1996, PMID 8887554] [Swart 2000, PMID 10679065]
Upstream: RPS6KA5 activates (+) CREB1 by phosphorylation [Deak 1998, PMID 9687510]
Upstream: RPS6KA1 activates (+) CREB1 by phosphorylation [Blois 2004, PMID 15138267]
Upstream: GSK3B inhibits (-) CREB1 by transcription regulation [Balaraman 2006, PMID 16568235]
Upstream: ATM inhibits (-) CREB1 by phosphorylation [Shi 2004, PMID 15073328] [Matsuoka 2007, PMID 17525332]
Upstream: GNRHR activates (+) CREB1. Arnon coment:It is not shown that the regulation is direct and it very probable that it is not direct. [Song 2003, PMID 12581877]
Upstream: AKT1 activates (+) CREB1 by phosphorylation [Jin 2005, PMID 15725726] [Du 1998, PMID 9829964]
Downstream: CREB1 activates (+) IL2 by transcription regulation [Wen 2010, PMID 21084670]
Downstream: CREB1 activates (+) IL10 by transcription regulation [Wen 2010, PMID 21084670]
Downstream: CREB1 activates (+) IL6 by transcription regulation [Wen 2010, PMID 21084670]
Downstream: CREB1 activates (+) ABCA1 by transcription regulation. CREB1 TF target genes [Sherman 2010, PMID 20864035]
Downstream: CREB1 activates (+) ABR by transcription regulation. CREB1 TF target genes [Sherman 2010, PMID 20864035]
Downstream: CREB1 activates (+) MIF by transcription regulation [Wen 2010, PMID 21084670]
Downstream: CREB1 activates (+) TNF by transcription regulation [Wen 2010, PMID 21084670]
Downstream: CREB1 activates (+) PTGS2 by transcription regulation [Wen 2010, PMID 21084670]
Downstream: CREB1 activates (+) ADA by transcription regulation. CREB1 TF target genes [Sherman 2010, PMID 20864035]
Downstream: CREB1 activates (+) AICDA by transcription regulation. CREB1 TF target genes [Sherman 2010, PMID 20864035]
Downstream: CREB1 activates (+) AFF2 by transcription regulation. CREB1 TF target genes [Sherman 2010, PMID 20864035]
Downstream: CREB1 activates (+) APBB1IP by transcription regulation. CREB1 TF target genes [Sherman 2010, PMID 20864035]
Downstream: CREB1 activates (+) ARL15 by transcription regulation. CREB1 TF target genes [Sherman 2010, PMID 20864035]
Downstream: CREB1 activates (+) ASB13 by transcription regulation. CREB1 TF target genes [Sherman 2010, PMID 20864035]
Downstream: CREB1 activates (+) CRYBG1 by transcription regulation. CREB1 TF target genes [Sherman 2010, PMID 20864035]
Downstream: CREB1 activates (+) AK5 by transcription regulation. CREB1 TF target genes [Sherman 2010, PMID 20864035]
Downstream: CREB1 activates (+) AMN by transcription regulation. CREB1 TF target genes [Sherman 2010, PMID 20864035]
Downstream: CREB1 activates (+) ANK1 by transcription regulation. CREB1 TF target genes [Sherman 2010, PMID 20864035]
Downstream: CREB1 activates (+) BCR by transcription regulation. CREB1 TF target genes [Sherman 2010, PMID 20864035]
Downstream: CREB1 activates (+) BCL11A by transcription regulation. CREB1 TF target genes [Sherman 2010, PMID 20864035]
Downstream: CREB1 activates (+) BACH2 by transcription regulation. CREB1 TF target genes [Sherman 2010, PMID 20864035]
Downstream: CREB1 activates (+) ASPH by transcription regulation. CREB1 TF target genes [Sherman 2010, PMID 20864035]
Downstream: CREB1 activates (+) BMPR2 by transcription regulation. CREB1 TF target genes [Sherman 2010, PMID 20864035]
Downstream: CREB1 activates (+) BTLA by transcription regulation. CREB1 TF target genes [Sherman 2010, PMID 20864035]
Downstream: CREB1 activates (+) BICD2 by transcription regulation. CREB1 TF target genes [Sherman 2010, PMID 20864035]
Downstream: CREB1 activates (+) BMP7 by transcription regulation. CREB1 TF target genes [Sherman 2010, PMID 20864035]
Downstream: CREB1 activates (+) EDRF1 by transcription regulation. CREB1 TF target genes [Sherman 2010, PMID 20864035]
Downstream: CREB1 activates (+) CAMKMT by transcription regulation. CREB1 TF target genes [Sherman 2010, PMID 20864035]
Downstream: CREB1 activates (+) CDK6 by transcription regulation. CREB1 TF target genes [Sherman 2010, PMID 20864035]
Downstream: CREB1 activates (+) CORO2B by transcription regulation. CREB1 TF target genes [Sherman 2010, PMID 20864035]
Downstream: CREB1 activates (+) COL9A3 by transcription regulation. CREB1 TF target genes [Sherman 2010, PMID 20864035]
Downstream: CREB1 activates (+) CYP26A1 by transcription regulation. CREB1 TF target genes [Sherman 2010, PMID 20864035]
Downstream: CREB1 activates (+) CUL3 by transcription regulation. CREB1 TF target genes [Sherman 2010, PMID 20864035]
Downstream: CREB1 activates (+) DCK by transcription regulation. CREB1 TF target genes [Sherman 2010, PMID 20864035]
Downstream: CREB1 activates (+) DEPTOR by transcription regulation. CREB1 TF target genes [Sherman 2010, PMID 20864035]
Downstream: CREB1 activates (+) DFFB by transcription regulation. CREB1 TF target genes [Sherman 2010, PMID 20864035]
Downstream: CREB1 activates (+) GSDME by transcription regulation. CREB1 TF target genes [Sherman 2010, PMID 20864035]
Downstream: CREB1 activates (+) DIXDC1 by transcription regulation. CREB1 TF target genes [Sherman 2010, PMID 20864035]
Downstream: CREB1 activates (+) FBXL16 by transcription regulation. CREB1 TF target genes [Sherman 2010, PMID 20864035]
Downstream: CREB1 activates (+) GAREM1 by transcription regulation. CREB1 TF target genes [Sherman 2010, PMID 20864035]
Downstream: CREB1 activates (+) FBXL20 by transcription regulation. CREB1 TF target genes [Sherman 2010, PMID 20864035]
Downstream: CREB1 activates (+) FBXL17 by transcription regulation. CREB1 TF target genes [Sherman 2010, PMID 20864035]
Downstream: CREB1 activates (+) EAF2 by transcription regulation. CREB1 TF target genes [Sherman 2010, PMID 20864035]
Downstream: CREB1 activates (+) EHHADH by transcription regulation. CREB1 TF target genes [Sherman 2010, PMID 20864035]
Downstream: CREB1 activates (+) ERGIC1 by transcription regulation. CREB1 TF target genes [Sherman 2010, PMID 20864035]
Downstream: CREB1 activates (+) EVC2 by transcription regulation. CREB1 TF target genes [Sherman 2010, PMID 20864035]
Downstream: CREB1 activates (+) DST by transcription regulation. CREB1 TF target genes [Sherman 2010, PMID 20864035]
Downstream: CREB1 activates (+) E2F5 by transcription regulation. CREB1 TF target genes [Sherman 2010, PMID 20864035]
Downstream: CREB1 activates (+) HERC3 by transcription regulation. CREB1 TF target genes [Sherman 2010, PMID 20864035]
Downstream: CREB1 activates (+) GTF2I by transcription regulation. CREB1 TF target genes [Sherman 2010, PMID 20864035]
Downstream: CREB1 activates (+) GPR146 by transcription regulation. CREB1 TF target genes [Sherman 2010, PMID 20864035]
Downstream: CREB1 activates (+) CCDC9B by transcription regulation. CREB1 TF target genes [Sherman 2010, PMID 20864035]
Downstream: CREB1 activates (+) GAS2L1 by transcription regulation. CREB1 TF target genes [Sherman 2010, PMID 20864035]
Downstream: CREB1 activates (+) FLI1 by transcription regulation. CREB1 TF target genes [Sherman 2010, PMID 20864035]
Downstream: CREB1 activates (+) PNMA8A by transcription regulation. CREB1 TF target genes [Sherman 2010, PMID 20864035]
Downstream: CREB1 activates (+) FGD6 by transcription regulation. CREB1 TF target genes [Sherman 2010, PMID 20864035]
Downstream: CREB1 activates (+) FGF12 by transcription regulation. CREB1 TF target genes [Sherman 2010, PMID 20864035]
Downstream: CREB1 activates (+) FCHSD2 by transcription regulation. CREB1 TF target genes [Sherman 2010, PMID 20864035]
Downstream: CREB1 activates (+) KLF15 by transcription regulation. CREB1 TF target genes [Sherman 2010, PMID 20864035]
Downstream: CREB1 activates (+) KLHL32 by transcription regulation. CREB1 TF target genes [Sherman 2010, PMID 20864035]
Downstream: CREB1 activates (+) IQCE by transcription regulation. CREB1 TF target genes [Sherman 2010, PMID 20864035]
Downstream: CREB1 activates (+) JDP2 by transcription regulation. CREB1 TF target genes [Sherman 2010, PMID 20864035]
Downstream: CREB1 activates (+) KCNH8 by transcription regulation. CREB1 TF target genes [Sherman 2010, PMID 20864035]
Downstream: CREB1 activates (+) KCNMB4 by transcription regulation. CREB1 TF target genes [Sherman 2010, PMID 20864035]
Downstream: CREB1 activates (+) KHDRBS2 by transcription regulation. CREB1 TF target genes [Sherman 2010, PMID 20864035]
Downstream: CREB1 activates (+) GSE1 by transcription regulation. CREB1 TF target genes [Sherman 2010, PMID 20864035]
Downstream: CREB1 activates (+) MTUS2 by transcription regulation. CREB1 TF target genes [Sherman 2010, PMID 20864035]
Downstream: CREB1 activates (+) PPP4R4 by transcription regulation. CREB1 TF target genes [Sherman 2010, PMID 20864035]
Downstream: CREB1 activates (+) HSD3B1 by transcription regulation [Fang 2011, PMID 21826657]
Downstream: CREB1 activates (+) ATM by transcription regulation [Shanware 2010, PMID 20730097]
Downstream: CREB1 activates (+) MIR9-2 by transcription regulation [Laneve 2010, PMID 20624818]
Downstream: CREB1 activates (+) VWC2 by transcription regulation [Sherman 2010, PMID 20864035]
Downstream: CREB1 activates (+) CRTC2 by physical interaction [Shanware 2010, PMID 20730097]
Downstream: CREB1 activates (+) CREBBP by physical interaction [Mayr 2001, PMID 11483993]
Downstream: CREB1 activates (+) ATL1 by transcription regulation [Sherman 2010, PMID 20864035]
Downstream: CREB1 activates (+) AFAP1L2 by transcription regulation [Sherman 2010, PMID 20864035]
Downstream: CREB1 activates (+) S1PR4 by transcription regulation [Sherman 2010, PMID 20864035]
Downstream: CREB1 activates (+) CUX2 by transcription regulation [Sherman 2010, PMID 20864035]
Downstream: CREB1 activates (+) RNF144B by transcription regulation [Sherman 2010, PMID 20864035]
Downstream: CREB1 activates (+) FCRLB by transcription regulation [Sherman 2010, PMID 20864035]
Downstream: CREB1 activates (+) ZNF143 by transcription regulation. CREB1 TF target genes [Sherman 2010, PMID 20864035]
Downstream: CREB1 activates (+) ZNF385B by transcription regulation. CREB1 TF target genes [Sherman 2010, PMID 20864035]
Downstream: CREB1 activates (+) ZNF575 by transcription regulation. CREB1 TF target genes [Sherman 2010, PMID 20864035]
Downstream: CREB1 activates (+) LPCAT4 by transcription regulation [Sherman 2010, PMID 20864035]
Downstream: CREB1 activates (+) WNT6 by transcription regulation. CREB1 TF target genes [Sherman 2010, PMID 20864035]
Downstream: CREB1 activates (+) WNT2B by transcription regulation. CREB1 TF target genes [Sherman 2010, PMID 20864035]
Downstream: CREB1 activates (+) WNK2 by transcription regulation. CREB1 TF target genes [Sherman 2010, PMID 20864035]
Downstream: CREB1 activates (+) VPREB1 by transcription regulation. CREB1 TF target genes [Sherman 2010, PMID 20864035]
Downstream: CREB1 activates (+) UNC5C by transcription regulation. CREB1 TF target genes [Sherman 2010, PMID 20864035]
Downstream: CREB1 activates (+) TRIB2 by transcription regulation. CREB1 TF target genes [Sherman 2010, PMID 20864035]
Downstream: CREB1 activates (+) TRERF1 by transcription regulation. CREB1 TF target genes [Sherman 2010, PMID 20864035]
Downstream: CREB1 activates (+) TLL1 by transcription regulation. CREB1 TF target genes [Sherman 2010, PMID 20864035]
Downstream: CREB1 activates (+) TNFSF8 by transcription regulation. CREB1 TF target genes [Sherman 2010, PMID 20864035]
Downstream: CREB1 activates (+) TFAP4 by transcription regulation. CREB1 TF target genes [Sherman 2010, PMID 20864035]
Downstream: CREB1 activates (+) SNTB1 by transcription regulation. CREB1 TF target genes [Sherman 2010, PMID 20864035]
Downstream: CREB1 activates (+) SSBP2 by transcription regulation. CREB1 TF target genes [Sherman 2010, PMID 20864035]
Downstream: CREB1 activates (+) STOX2 by transcription regulation. CREB1 TF target genes [Sherman 2010, PMID 20864035]
Downstream: CREB1 activates (+) STS by transcription regulation. CREB1 TF target genes [Sherman 2010, PMID 20864035]
Downstream: CREB1 activates (+) SUSD3 by transcription regulation. CREB1 TF target genes [Sherman 2010, PMID 20864035]
Downstream: CREB1 activates (+) TBC1D10C by transcription regulation. CREB1 TF target genes [Sherman 2010, PMID 20864035]
Downstream: CREB1 activates (+) TCF3 by transcription regulation. CREB1 TF target genes [Sherman 2010, PMID 20864035]
Downstream: CREB1 activates (+) TCL1A by transcription regulation. CREB1 TF target genes [Sherman 2010, PMID 20864035]
Downstream: CREB1 activates (+) SMARCA4 by transcription regulation. CREB1 TF target genes [Sherman 2010, PMID 20864035]
Downstream: CREB1 activates (+) SMARCA2 by transcription regulation. CREB1 TF target genes [Sherman 2010, PMID 20864035]
Downstream: CREB1 activates (+) SMAD6 by transcription regulation. CREB1 TF target genes [Sherman 2010, PMID 20864035]
Downstream: CREB1 activates (+) SH2D1A by transcription regulation. CREB1 TF target genes [Sherman 2010, PMID 20864035]
Downstream: CREB1 activates (+) SIPA1L3 by transcription regulation. CREB1 TF target genes [Sherman 2010, PMID 20864035]
Downstream: CREB1 activates (+) SATB2 by transcription regulation. CREB1 TF target genes [Sherman 2010, PMID 20864035]
Downstream: CREB1 activates (+) SCARB1 by transcription regulation. CREB1 TF target genes [Sherman 2010, PMID 20864035]
Downstream: CREB1 activates (+) SLC7A7 by transcription regulation. CREB1 TF target genes [Sherman 2010, PMID 20864035]
Downstream: CREB1 activates (+) SMAD1 by transcription regulation. CREB1 TF target genes [Sherman 2010, PMID 20864035]
Downstream: CREB1 activates (+) SLC2A5 by transcription regulation. CREB1 TF target genes [Sherman 2010, PMID 20864035]
Downstream: CREB1 activates (+) SLC39A10 by transcription regulation. CREB1 TF target genes [Sherman 2010, PMID 20864035]
Downstream: CREB1 activates (+) RCSD1 by transcription regulation. CREB1 TF target genes [Sherman 2010, PMID 20864035]
Downstream: CREB1 activates (+) PYCARD by transcription regulation. CREB1 TF target genes [Sherman 2010, PMID 20864035]
Downstream: CREB1 activates (+) RAB37 by transcription regulation. CREB1 TF target genes [Sherman 2010, PMID 20864035]
Downstream: CREB1 activates (+) PRKCA by transcription regulation. CREB1 TF target genes [Sherman 2010, PMID 20864035]
Downstream: CREB1 activates (+) PRKCH by transcription regulation. CREB1 TF target genes [Sherman 2010, PMID 20864035]
Downstream: CREB1 activates (+) PROC by transcription regulation. CREB1 TF target genes [Sherman 2010, PMID 20864035]
Downstream: CREB1 activates (+) PTPN18 by transcription regulation. CREB1 TF target genes [Sherman 2010, PMID 20864035]
Downstream: CREB1 activates (+) PITPNM2 by transcription regulation. CREB1 TF target genes [Sherman 2010, PMID 20864035]
Downstream: CREB1 activates (+) PMS1 by transcription regulation. CREB1 TF target genes [Sherman 2010, PMID 20864035]
Downstream: CREB1 activates (+) PPP2R3B by transcription regulation. CREB1 TF target genes [Sherman 2010, PMID 20864035]
Downstream: CREB1 activates (+) PRDM10 by transcription regulation. CREB1 TF target genes [Sherman 2010, PMID 20864035]
Downstream: CREB1 activates (+) PITPNC1 by transcription regulation. CREB1 TF target genes [Sherman 2010, PMID 20864035]
Downstream: CREB1 activates (+) PAPSS1 by transcription regulation. CREB1 TF target genes [Sherman 2010, PMID 20864035]
Downstream: CREB1 activates (+) PARN by transcription regulation. CREB1 TF target genes [Sherman 2010, PMID 20864035]
Downstream: CREB1 activates (+) NR3C2 by transcription regulation. CREB1 TF target genes [Sherman 2010, PMID 20864035]
Downstream: CREB1 activates (+) NTHL1 by transcription regulation. CREB1 TF target genes [Sherman 2010, PMID 20864035]
Downstream: CREB1 activates (+) NFIA by transcription regulation. CREB1 TF target genes [Sherman 2010, PMID 20864035]
Downstream: CREB1 activates (+) NLRC3 by transcription regulation. CREB1 TF target genes [Sherman 2010, PMID 20864035]
Downstream: CREB1 activates (+) MYC by transcription regulation. CREB1 TF target genes [Sherman 2010, PMID 20864035]
Downstream: CREB1 activates (+) NAV2 by transcription regulation. CREB1 TF target genes [Sherman 2010, PMID 20864035]
Downstream: CREB1 activates (+) MTSS1 by transcription regulation. CREB1 TF target genes [Sherman 2010, PMID 20864035]
Downstream: CREB1 activates (+) MCF2L2 by transcription regulation. CREB1 TF target genes [Sherman 2010, PMID 20864035]
Downstream: CREB1 activates (+) LZTS1 by transcription regulation. CREB1 TF target genes [Sherman 2010, PMID 20864035]
Downstream: CREB1 activates (+) LRRCC1 by transcription regulation. CREB1 TF target genes [Sherman 2010, PMID 20864035]
Downstream: CREB1 activates (+) LRRC34 by transcription regulation. CREB1 TF target genes [Sherman 2010, PMID 20864035]
Downstream: CREB1 activates (+) LMO3 by transcription regulation. CREB1 TF target genes [Sherman 2010, PMID 20864035]
Downstream: CREB1 activates (+) KLHL14 by transcription regulation. CREB1 TF target genes [Sherman 2010, PMID 20864035]
Downstream: CREB1 activates (+) MTA3 by transcription regulation. CREB1 TF target genes [Sherman 2010, PMID 20864035]
Downstream: CREB1 activates (+) MLLT3 by transcription regulation. CREB1 TF target genes [Sherman 2010, PMID 20864035]
Downstream: CREB1 activates (+) SLC60A1 by transcription regulation. CREB1 TF target genes [Sherman 2010, PMID 20864035]
Downstream: CREB1 activates (+) MEGF11 by transcription regulation. CREB1 TF target genes [Sherman 2010, PMID 20864035]
Downstream: CREB1 activates (+) POLK by transcription regulation [Lemee 2007, PMID 17099721]
Downstream: CREB1 activates (+) FST [Winters 2007, PMID 17482756]
Downstream: CREB1 activates (+) LDHC by transcription regulation [Tang 2009, PMID 18930904]
Downstream: CREB1 activates (+) CD2AP by mrna stability [Lu 2008, PMID 18396147]
Interacts with: BRD10 (Y2H) [PMID 20936779]; SREBF2 (Y2H) [PMID 20936779]; HNF1B [PMID 9671480]; HPS6 (IP) [PMID 16169070]; SGK1 [PMID 15733869]; KCNIP3 (IP) [PMID 16189514]; ATF7IP (Y2H) [PMID 20936779]; CHD3 (IP) [PMID 16169070]; RECQL5 (IP) [PMID 16169070]; NR3C1 (IP) [PMID 16713569]; HIPK3 (Y2H) [PMID 20936779]; CHD8 (Y2H) [PMID 20936779]; CRTC1 (Y2H) [PMID 20936779]; HTT (IP) [PMID 16713569]; BRCA1 (IP) [PMID 9926942, 16713569]; GTF2A1 (Y2H) [PMID 20936779]; GTF2F2 (IP) [PMID 16189514]; ATR (Y2H) [PMID 17145710]; TSSK4 (Y2H) [PMID 17145710]; RAB1A (IP) [PMID 16169070]; ATF6 (Y2H) [PMID 20936779]; ERG28 (IP) [PMID 16169070]; FHL5 (IP) [PMID 16713569]; MAPK14 (IP) [PMID 16189514]; CREM (IP) [PMID 16189514]
Interacts with: CREBBP [PMID 11123304, 16007092, 17476304]; UBE2I (Y2H) [PMID 20936779]; VIM (IP) [PMID 16169070]; YY1 (IP) [PMID 16189514]; ZMYM2 (Y2H) [PMID 20936779]; ZHX1 (Y2H) [PMID 20936779]; POGZ (Y2H) [PMID 20936779]; TOX4 (Y2H) [PMID 20936779]; ZNF451 (Y2H) [PMID 20936779]; PIAS1 (Y2H) [PMID 20936779]; RNF111 (Y2H) [PMID 20936779]; EP300 (IP) [PMID 17476304]; EDF1 (IP) [PMID 16189514]; RPS6KA1 (Y2H) [PMID 17145710]